AQP4
Type: protein
Organism: Homo sapiens
Identifier: P55087
Protein name: Aquaporin-4

Curated causal relations that act on it:
1. DGC (complex: DTNB, DMD, LAMA2, NOS1, CAV3, SGCG, SNTA1, SNTB2, SNTB1, DAG1, SGCB, SGCA, SGCD, SNTG1, SNTG2, DTNA) up-regulates the quantity of AQP4 by binding.
  Evidence (PMID 22626543; Homo sapiens, neuron, glial cell): In brain, the DGC is involved in the organisation of GABA(A) receptors (GABA(A)Rs) and aquaporin-4 (AQP4)-containing protein complexes in neurons and glia, respectively. DGC-like complexes function in the postsynaptic clustering and stabilisation of GABAARs in a subset of inhibitory GABAergic synapses.
2. CSNK2A1 (Casein kinase II subunit alpha) down-regulates the activity of AQP4 by phosphorylation at Ser285 (MEVEDNRsQVETDDL), Ser316 (EKKGKDQsGEVLSSV), Ser276 (AAQQTKGsYMEVEDN).
  Evidence (PMID 11742978; Canis lupus familiaris, MDCK cell): We found that the stress-induced kinase casein kinase (CK)II phosphorylates the Ser276 immediately preceding the tyrosine motif, increasing AQP4-mu 3A interaction and enhancing AQP4-lysosomal targeting and degradation. AQP4 phosphorylation by CKII may thus provide a mechanism that regulates AQP4 cell surface expression.   To determine whether Ser276 is an actual CKII substrate, we used GST–AQP4-Cter proteins in which only one out of the three C-terminal CKII consensus sites was sequentially conserved (Ser276, Ser285 and Ser315, respectively). Figure 7B (right panel) shows that the three serine residues, including Ser276, were indeed efficiently phosphorylated by CKII.
3. CSNK2A2 (Casein kinase II subunit alpha') down-regulates the activity of AQP4 by phosphorylation at Ser285 (MEVEDNRsQVETDDL), Ser276 (AAQQTKGsYMEVEDN), Ser316 (EKKGKDQsGEVLSSV).
  Evidence (PMID 11742978; Canis lupus familiaris, MDCK cell): We found that the stress-induced kinase casein kinase (CK)II phosphorylates the Ser276 immediately preceding the tyrosine motif, increasing AQP4-mu 3A interaction and enhancing AQP4-lysosomal targeting and degradation.   To determine whether Ser276 is an actual CKII substrate, we used GST–AQP4‐Cter proteins in which only one out of the three C‐terminal CKII consensus sites was sequentially conserved (Ser276, Ser285 and Ser315, respectively). Figure 7B (right panel) shows that the three serine residues, including Ser276, were indeed efficiently phosphorylated by CKII.
4. PKC (protein family: PRKCG, PRKCB, PRKCA, PRKCH, PRKCI, PRKCE, PRKCQ, PRKCZ, PRKCD) down-regulates the activity of AQP4 by phosphorylation at Ser180 (TIFASCDsKRTDVTG).
  Evidence (PMID 19761816; in vitro): Taken together this data shows that AQP4 in gliomas is the target of PKC phosphorylation, and albeit significantly phosphorylated at rest, phosphorylation can be further enhanced by PKC activation.This data suggests that in gliomas water permeability through AQP4 is under the regulation of PKC via phosphorylation of S180.